Gstp1: innate immunity interactions
Curated in InnateDB. Organism: Mus musculus.

Eed interacts with Gstp1 (physical association). coimmunoprecipitation, stem cell, embryo, PMID 24457600; affinity chromatography technology, PMID 24457600